ZNF84-DT (Homo sapiens): relations recorded in Comparative Toxicogenomics Database

ZNF84-DT is affected by aristolochic acid A [PMID 33212167].